Compound 3f exerted anti-pulmonary fibrosis activity via repression of the TGFB/Smad signaling pathway
Design and Synthesis of Matrine Derivatives as Novel Anti-Pulmonary Fibrotic Agents via Repression of the TGFβ/Smad Pathway. Lingyu Li, et al. Molecules. 2019 Mar;24(6):1108. PMC6470603, F8

Compound 3f exerted anti-pulmonary fibrosis activity via repression of the TGFβ/Smad signaling pathway. FMT is abbreviation for fibroblast-to-myofibroblast transition.

Automatic matches of the figure's words to Homo sapiens gene names (unchecked): SMAD2, SMAD3, COL3A1
